methylglyoxal degradation I (MetaCyc pathway)

9 reactions in ModelSEED biochemistry, ordered through shared intermediates.

1. H2O + (R)-S-Lactoylglutathione => GSH + H+ + D-Lactate
  (R)-S-Lactoylglutathione hydrolase, rxn01274; EC 3.1.2.6
2. D-Lactate + Ubiquinone-8 => Pyruvate + Ubiquinol-8
  DLACTDEHYDROGFAD-RXN.c.metaexp.CPD-9956_UBIQUINONE-8, rxn08783; EC 1.1.-.-, 1.1.2.4, 1.1.5.-
3. D-Lactate + Vitamin K1 <=> Pyruvate + Phytonadiol
  DLACTDEHYDROGFAD-RXN.c.metaexp.2-METHYL-3-PHYTYL-14-NAPHTHOQUINONE_CPD-12831, rxn36705; EC 1.1.-.-
4. D-Lactate + 2-Demethylmenaquinone 8 <=> Pyruvate + 2-Demethylmenaquinol 8
  DLACTDEHYDROGFAD-RXN.c.metaexp.CPD-12115_DEMETHYLMENAQUINONE, rxn36706; EC 1.1.-.-
5. (R)-S-Lactoylglutathione <=> GSH + 2-Oxopropanal
  (R)-S-Lactoylglutathione methylglyoxal-lyase (isomerizing), rxn01834; EC 4.4.1.5; dG'0 5.6 +/- 0.0 kcal/mol (openTECR)
6. D-Lactate + ETR-Quinones <=> Pyruvate + ETR-Quinols
  DLACTDEHYDROGFAD-RXN.c, rxn19575; EC 1.1.-.-
7. D-Lactate + Ubiquinone-9 => Pyruvate + ubiquinol(9)
  DLACTDEHYDROGFAD-RXN.c.metaexp.CPD-9957_UBIQUINONE-9, rxn36707; EC 1.1.-.-
8. D-Lactate + Ubidecarenone => Pyruvate + ubiquinol(10)
  DLACTDEHYDROGFAD-RXN.c.metaexp.CPD-9958_UBIQUINONE-10, rxn36708; EC 1.1.-.-
9. D-Lactate + Ubiquinones <=> Pyruvate + Ubiquinols
  unnamed reaction, rxn45887; EC 1.1.5.12

Classes: Methylglyoxal Detoxification; Aldehyde Degradation; Detoxification; Degradation/Utilization/Assimilation

Contained in: superpathway of methylglyoxal degradation